NOTCH1 (Homo sapiens): relations recorded in PhosphoSitePlus

NOTCH1 has its phosphorylation controlled by CDK19 [PMID 25344755, 27335110, 27806347, 31605148]; CDK3 [PMID 25344755, 27335110, 27806347, 31605148]; CDK8 [PMID 25344755, 27335110, 27806347, 31605148]; CSNK2A1 [PMID 21685388, 24220241]; DYRK2 [PMID 25344755, 27335110, 27806347, 31605148]; HIPK2 [PMID 25344755, 27335110, 27806347, 31605148]; MAP3K1 [PMID 25344755, 27335110, 27806347, 31605148]; PLK1 [PMID 23312004, 24275569, 31597699].
NOTCH1 has its state changed by CDK8 [PMID 15546612, 25344755, 27335110, 27806347, 31605148].